Response of EIF2AK4 (GCN2) to amino acid deficiency

Organism: Homo sapiens
Source: Reactome R-HSA-9633012; GO: cellular response to amino acid starvation (GO:0034198)

EIF2AK4 (GCN2) senses amino acid deficiency by binding uncharged tRNAs near the ribosome and responds by phosphorylating EIF2S1, the alpha subunit of the translation initiation factor EIF2 (inferred from yeast homologs and mouse homologs, reviewed in Chaveroux et al. 2010, Castilho et al. 2014, Gallinetti et al. 2013, Bröer and Bröer 2017, Wek 2018). Phosphorylated EIF2S1 reduces translation of most mRNAs but increases translation of downstream ORFs in mRNAs such as ATF4 that contain upstream ORFs (inferred from mouse homologs in Vattem and Wek 2004, reviewed in Hinnebusch et al. 2016, Sonenberg and Hinnebusch 2009). ATF4, in turn, activates expression of genes involved in responding to amino acid deficiency such as DDIT3 (CHOP), ASNS (asparagine synthetase), CEBPB, and ATF3 (reviewed in Kilberg et al. 2012, Wortel et al. 2017). In mice, EIF2AK4 in the brain may responsible for avoidance of diets lacking essential amino acids (Hao et al. 2005, Maurin et al. 2005, see also Leib and Knight 2015, Gietzen et al. 2016, reviewed in Dever and Hinnebusch 2005).
EIF2AK4 is bound to both the ribosome and GCN1, which is required for activation of EIF2AK4 and may act by shuttling uncharged tRNAs from the A site of the ribosome to EIF2AK4. Upon binding tRNA, EIF2AK4 trans-autophosphorylates. Phosphorylated EIF2AK4 then phosphorylates EIF2S1 on serine-52, the same serine residue phosphorylated by other kinases of the integrated stress response: EIF2AK1 (HRI, activated by heme deficiency and other stresses), EIF2AK2 (PKR, activated by double-stranded RNA), and EIF2AK3 (PERK, activated by unfolded proteins) (reviewed in Hinnebusch 1994, Wek et al. 2006, Donnelly et al. 2013, Pakos-Zebrucka et al. 2016, Wek 2018),
PMID: 23354059, 16054071, 28546457, 27558824, 29440070, 24732012, 26526991, 19239892, 20188139, 27629041, 15277680, 28797581, 27313038, 7711290, 15774759, 15837415, 23216249, 16246168, 22585903

Parent pathway: Cellular response to starvation

Steps, following the curated links (steps without a link are placed after those that make their inputs):

1. EIF2AK4 (GCN2) binds tRNA
Inputs: GCN2:GCN1:80S ribosome:mRNA + transfer RNA
Outputs: tRNA:EIF2AK4:GCN1:80S Ribosome:mRNA
Compartment: cytosol
The histidyl-tRNA synthetase-like domain of EIF2AK4 (GCN2) binds uncharged tRNA, resulting in activation of the protein kinase domain of EIF2AK4 (Inglis et al. 2019 and inferred from yeast homologs and mouse homologs). In the absence of tRNA, EIF2AK4 appears to exist in an equilibrium between antiparallel and parallel dimers. Upon binding tRNA, the parallel dimer is stabilized and the C-terminal domain shifts away from the protein kinase domain, resulting in activation of the kinase activity of EIF2AK4 (inferred from GCN2, the yeast homolog).
EIF2AK4 interacts with GCN1 and the P-stalk of ribosomes (Inglis et al. 2019), though the interaction between mammalian EIF2AK4 and ribosomes is not as stable as the interaction between yeast GCN2 and ribosomes (inferred from yeast homologs and mouse homologs). By such transient interactions, a population of EIF2AK4 may sample a larger population of ribosomes for uncharged tRNAs. The interaction between EIF2AK4 and GCN1 is required for efficient phosphorylation of EIF2S1 by EIF2AK4 and GCN1 may act to transfer uncharged tRNAs from the A site of the ribosome to EIF2AK4 (inferred from yeast homologs and mouse homologs).
Where:
  GCN2:GCN1:80S ribosome:mRNA = complex of EIF2AK4 dimer, GCN1, 80S Ribosome:mRNA Complex
  EIF2AK4 dimer = complex of 2 EIF2AK4
  80S Ribosome:mRNA Complex = complex of messenger RNA, 80S ribosome
  80S ribosome = complex of 60S ribosomal complex, 40S ribosomal complex
  60S ribosomal complex = complex of RPL29, RPL10A, RPL38, RPL27, RPL23, 5S rRNA (V00589), RPL37, RPL8, RPL34, RPL7, 28S rRNA (M11167), 5.8S rRNA (J01866), RPL3,RPL3L, RPL12, RPL18A, RPL17, RPL14, RPL19, RPL31, RPL24, RPL10,RPL10L, RPL35A, RPL11, RPL9, RPL21, RPL7A, RPL36, RPL6, RPL27A(2-148), RPL32, RPLP1, RPL26,RPL26L1, RPL13A, RPL36A,RPL36AL, RPL23A, RPL5, RPL28, RPL40 (UBA52), RPL18, RPL35, RPL15, RPL37A, RPL4, RPL22,RPL22L1, RPL13, RPL30, RPL41, RPLP0, RPLP2, RPL39,RPL39L
  RPL3,RPL3L = any of RPL3, RPL3L
  RPL10,RPL10L = any of RPL10, RPL10L
  RPL26,RPL26L1 = any of RPL26, RPL26L1
  RPL36A,RPL36AL = any of RPL36A, RPL36AL
  RPL22,RPL22L1 = any of RPL22, RPL22L1
  RPL39,RPL39L = any of RPL39, RPL39L
  40S ribosomal complex = complex of RPS13, RPS14, RPS7, RPS3, RPS20, RPS29, RPS18, RPS26, RPS19, RPS8, RPS12, RPS27A(77-156), RPS15A, RPS21, RPS28, FAU, RPS24, RPS6, RPS25, RPS4X,RPS4Y1,RPS4Y2, RPS9, RPS23, RPS5, RPS17, RPS16, RPS3A, RPS27,RPS27L, 18S rRNA (X03205), RPS15, RPSA, RPS11, RPS10, RPS2(1-293)
  RPS4X,RPS4Y1,RPS4Y2 = any of RPS4X, RPS4Y1, RPS4Y2
  RPS27,RPS27L = any of RPS27, RPS27L
  tRNA:EIF2AK4:GCN1:80S Ribosome:mRNA = complex of GCN1, GCN2:tRNA, 80S Ribosome:mRNA Complex
  GCN2:tRNA = complex of EIF2AK4 dimer, transfer RNA
PMID: 30804176
Followed by: step 2

2. EIF2AK4 (GCN2) dimer autophosphorylates
Inputs: tRNA:EIF2AK4:GCN1:80S Ribosome:mRNA + 2 ATP
Outputs: 2 ADP + tRNA:p-T899-EIF2AK4:GCN1:80S Ribosome:mRNA
Compartment: cytosol
Enzyme or catalyst: tRNA:EIF2AK4:GCN1:80S Ribosome:mRNA, protein serine/threonine kinase activity (active unit: GCN2:tRNA) (EC 2.7.11.-)
After binding uncharged tRNA, the EIF2AK4 (GCN2) dimer trans-autophosphorylates on threonine-899, resulting in activation of the kinase domain of EIF2AK4 (Harding et al. 2000, Deng et al. 2002, Cambiaghi et al. 2014, and inferred from mouse homologs and yeast homologs).
Where:
  tRNA:p-T899-EIF2AK4:GCN1:80S Ribosome:mRNA = complex of tRNA:p-T899-EIF2AK4 dimer, GCN1, 80S Ribosome:mRNA Complex
  tRNA:p-T899-EIF2AK4 dimer = complex of p-T899-EIF2AK4 dimer, transfer RNA
  p-T899-EIF2AK4 dimer = complex of 2 p-T899-EIF2AK4
  p-T899-EIF2AK4: with O-phospho-L-threonine at 899

3. p-T899-EIF2AK4 (GCN2) phosphorylates EIF2AS1
Inputs: MP + ATP
Outputs: ADP + p-S52-EIF2S1:EIF2S2:EIF2S3
Compartment: cytosol
Enzyme or catalyst: tRNA:p-T899-EIF2AK4:GCN1:80S Ribosome:mRNA, protein serine/threonine kinase activity (active unit: tRNA:p-T899-EIF2AK4 dimer) (EC 2.7.11.-)
After binding uncharged tRNA and autophosphorylating, EIF2AK4 (GCN2) phosphorylates EIF2S1 (eIF2 alpha subunit) on serine-52 (serine-51 in the rabbit homolog, inferred from mouse homologs and yeast homologs), which inhibits the guanine nucleotide exchange factor eIF2B, impairs exchange of GDP for GTP, and reduces recycling of EIF2 for initiation of translation. This causes downregulation of translation of most mRNAs, however translation of certain mRNAs possessing upstream ORFs, such as ATF4, is upregulated (inferred from mouse homologs and yeast homologs).
Where:
  MP = complex of EIF2S3, EIF2S2, EIF2S1
  p-S52-EIF2S1:EIF2S2:EIF2S3 = complex of EIF2S3, p-S52-EIF2S1, EIF2S2
  p-S52-EIF2S1: with O-phospho-L-serine at 52
Followed by: step 7, step 4

4. Translation of ATF4
Inputs: ATF4 mRNA [cytosol]
Outputs: ATF4 [nucleoplasm]
Activators (+): p-S52-EIF2S1:EIF2S2:EIF2S3 [cytosol]
ATF4 mRNA is translated to yield ATF4 protein, which then transits to the nucleus (Blais et al. 2004, Ross et al. 2018). The mRNA of ATF4 contains 2 upstream ORFs (uORFs) (Ross et al. 2018 and inferred from the mouse homolog). The second uORF overlaps the ORF encoding ATF4 and thus prevents translation of ATF4. When EIF2S1 (eIF2-alpha) is phosphorylated, translation initiation is decreased overall, translation of the uORFs is suppressed, and translation of the ORF encoding ATF4 is increased (Blais et al. 2004, Ross et al. 2018, and inferred from mouse homologs).
PMID: 30551605, 15314157
Follows, from another pathway: p-T,T486,T488-EIF2AK1 phosphorylates EIF2S1 (eIF2-alpha) (in Response of EIF2AK1 (HRI) to heme deficiency); EIF2AK3 (PERK) phosphorylates EIF2S1 (eIF2-alpha)Phosphorylation of eIF2-alpha by PERK (in PERK regulates gene expression)
Followed by: step 8, step 12, step 10, step 14, step 15, step 5, step 11
Leads on, in another pathway, to: Expression of CCL2 (in ATF4 activates genes in response to endoplasmic reticulum stress); ATF4 binds the PPP1R15A (GADD34) promoter (in Response of EIF2AK1 (HRI) to heme deficiency); Expression of DDIT3 (CHOP, GADD153) in response to unfolded protein (in ATF6 (ATF6-alpha) activates chaperone genes); Expression of IL-8 (in ATF4 activates genes in response to endoplasmic reticulum stress); ATF4, CEBPB, and ATF3 bind the CHAC1 promoter (in Response of EIF2AK1 (HRI) to heme deficiency); ATF4 and a CEBP protein bind the ATF5 promoter (in Response of EIF2AK1 (HRI) to heme deficiency); Expression of GRB10 (in Response of EIF2AK1 (HRI) to heme deficiency); ATF4 binds the DDIT3 promoter (in Response of EIF2AK1 (HRI) to heme deficiency); Expression of HERPUD (in ATF4 activates genes in response to endoplasmic reticulum stress); Expression of IGFBP1 (in ATF4 activates genes in response to endoplasmic reticulum stress)

5. ATF4 and phospho-ATF2 bind the DDIT3 promoter
Inputs: 2 ATF4 + 2 p-T69,T71-ATF2 + DDIT3 gene
Outputs: ATF4 dimer:p-T69,T71-ATF2 dimer:DDIT3 gene
Compartment: nucleoplasm
The promoter of the DDIT3 (CHOP) gene contains an Amino Acid Response Element (AARE) that binds ATF4 and ATF2. ATF2 and ATF4 are required for full activation of gene transcription in response to amino acid deprivation (Bruhat et al. 2000, Averous et al. 2004). Phospho-ATF2 is essential in the acetylation of histone H4 and H2B (Bruhat et al. 2007). ATF4 recruits PCAF to enhance transcription (Chérasse et al. 2007). ATF4 appears to be a monomer in the absence of DNA and a dimer after binding DNA (Podust et al. 2001).
Where:
  p-T69,T71-ATF2: with O-phospho-L-threonine at 71, O-phospho-L-threonine at 69
  ATF4 dimer:p-T69,T71-ATF2 dimer:DDIT3 gene = complex of p-T69,T71-ATF2 dimer, ATF4 dimer, DDIT3 gene
  p-T69,T71-ATF2 dimer = complex of 2 p-T69,T71-ATF2
  ATF4 dimer = complex of 2 ATF4
PMID: 11018027, 17726049, 14630918, 10982836, 17267404
Followed by: step 6

6. Transcription of DDIT3 (CHOP, GADD153) in response to amino acid deficiency
Inputs: DDIT3 gene [nucleoplasm]
Outputs: DDIT3 mRNA [cytosol]
Activators (+): ATF4 dimer:p-T69,T71-ATF2 dimer:DDIT3 gene [nucleoplasm]
The DDIT3 (CHOP) gene is transcribed to yield mRNA and the mRNA is translated to yield protein (Bartlett et al. 1992, Carlson et al. 1993, Bruhat et al. 1997, Yoshida et al. 2000, Lee et al. 2008, Sikalidis et al. 2011). In response to amino acid starvation, transcription of DDIT3 s enhanced by ATF4 and phosphorylated ATF2 (Bruhat et al. 2000, Averous et al. 2004, Bruhat et al. 2007). In mouse, expression of Ddit3 is activated by DNA damage and by NF-Y and Atf4 in response to endoplasmic reticulum stress.
PMID: 20361218, 1400365, 9211906, 14630918, 18285520, 10982836, 8336711, 17267404
Followed by: step 7

7. Translation of DDIT3
Inputs: DDIT3 mRNA [cytosol]
Outputs: DDIT3 [nucleoplasm]
Activators (+): p-S52-EIF2S1:EIF2S2:EIF2S3 [cytosol]
The DDIT3 mRNA is translated to yield DDIT3 (CHOP) protein (Jousse et al. 2001, and inferred from the mouse homolog), which is then imported into the nucleus. The mRNA of DDIT3 contains an upstream ORF (uORF) which has a start codon in an unfavorable context (Jousse et al. 2001, and inferred from the mouse homolog), resulting in low expression of the downstream DDIT3 coding region. When EIF2S1 (eIF2-alpha) is phosphorylated in response to stress, translation of the uORF is suppressed and translation of DDIT3 is increased (inferred from the mouse homolog).
PMID: 11691921
Follows, from another pathway: p-T,T486,T488-EIF2AK1 phosphorylates EIF2S1 (eIF2-alpha) (in Response of EIF2AK1 (HRI) to heme deficiency)
Leads on, in another pathway, to: ATF4 and a CEBP protein bind the ATF5 promoter (in Response of EIF2AK1 (HRI) to heme deficiency)

8. ATF4 binds the CEBPB gene
Inputs: CEBPB gene + ATF4
Outputs: ATF4:CEBPB gene
Compartment: nucleoplasm
ATF4 binds an enhancer downstream of the protein coding region of the CEBPB gene (Chen et al. 2005). The binding site resembles a composite CEBP-ATF element. Therefore ATF4 may form a heterodimer with a CEBP protein at the element (Chen et al. 2005).
Where:
  ATF4:CEBPB gene = complex of CEBPB gene, ATF4
PMID: 16026328
Followed by: step 9

9. Expression of CEBPB in response to stress
Inputs: CEBPB gene
Outputs: CEBPB
Compartment: nucleoplasm
Activators (+): ATF4:CEBPB gene
The CEBPB gene is transcribed to yield mRNA and the mRNA is translated to yield protein (Chen et al. 2005, Lee et al. 2008, Sikalidis et al. 2011). Transcription of CEBPB is activated in response to amino acid deficiency (Chen et al. 2005, Lee et al. 2008, Sikalidis et al. 2011). ATF4 bound to an enhancer downstream of the CEBPB coding region (Chen et al. 2005) increases transcription of CEBPB approximately 4-fold (Chen et al. 2005, Lee et al. 2008, Sikalidis et al. 2011).
PMID: 20361218, 16026328, 18285520

10. ATF4 binds the ATF3 gene
Inputs: ATF3 gene + ATF4
Outputs: ATF4:ATF3 gene
Compartment: nucleoplasm
ATF4 binds an amino acid response element (AARE) in the promoter of the ATF3 gene (Chen et al. 2004, Pan et al. 2007, Fu and Kilberg 2013, Hayner et al. 2018). ATF4 initially binds the ATF3 promoter with phosphorylated ATF2, then with JUN (c-Jun), then with CEBPB (Fu and Kilberg 2013, Hayner et al. 2018). ATF3 and CEBPB bind later and correlate with reduced expression of ATF3 (Pan et al. 2007, Fu and Kilberg 2013, Hayner et al. 2018).
Where:
  ATF4:ATF3 gene = complex of ATF3 gene, ATF4
PMID: 15385533, 16989641, 23269699, 29413899
Followed by: step 11

11. Expression of ATF3
Inputs: ATF3 gene
Outputs: ATF3
Compartment: nucleoplasm
Activators (+): ATF4:ATF3 gene
The ATF3 gene is transcribed to yield mRNA and the mRNA is translated to yield protein (Chen et al. 2004, Pan et al. 2007, Lee et al. 2008, Armstrong et al. 2010, Sikalidis et al. 2011, Fu and Kilberg 2013, Lee et al. 2013, Hayner et al. 2018). Transcription of ATF3 is enhanced in response to amino acid deficiency (Chen et al. 2004, Pan et al. 2007, Lee et al. 2008, Sikaldis et al. 2011, Fu and Kilberg 2013, Hayner et al. 2018). ATF4 binds a CEBP-ATF response element (CARE) and an additional upstream element in the promoter of the ATF3 gene, resulting in enhanced transcription (Pan et al. 2007, Armstrong et al. 2010, Fu and Kilberg 2013, Lee et al. 2013, Hayner et al. 2018, and inferred from mouse homologs). CEBPB and ATF3 bind later and correlate with reduced expression of ATF4 (Pan et al. 2007)
PMID: 20361218, 15385533, 16989641, 22819556, 18285520, 29413899, 23269699, 20022965
Leads on, in another pathway, to: ATF3 binding to CD274 gene (in Regulation of PD-L1(CD274) transcription)

12. ATF4 and a CEBP protein bind the TRIB3 promoter
Inputs: ATF4 + CEBPB,CEBPG,DDIT3 + TRIB3 gene
Outputs: ATF4:CEBPB,CEBPG,DDIT3:TRIB3 gene
Compartment: nucleoplasm
ATF4 binds composite CEBP-ATF elements located in three 33-bp tandem repeats in the promoter of the TRIB3 (TRB3, NIPK) gene (Ohoka et al. 2005, Ord and Ord 2005). ATF4 cooperates with DDIT3 to activate TRIB3 promoter activity (Ohoka et al. 2005). ATF4 also appears to bind as a heterodimer with CEBPB or CEBPG, which is required for full response to amino acid deficiency (inferred from mouse homologs).
Where:
  CEBPB,CEBPG,DDIT3 = any of CEBPB, CEBPG, DDIT3
  ATF4:CEBPB,CEBPG,DDIT3:TRIB3 gene = complex of ATF4:CEBPB,CEBPG,DDIT3, TRIB3 gene
  ATF4:CEBPB,CEBPG,DDIT3 = complex of ATF4, CEBPB,CEBPG,DDIT3
PMID: 15775988, 15781252
Followed by: step 13

13. Expression of TRIB3 in response to stress
Inputs: TRIB3 gene
Outputs: TRIB3
Compartment: nucleoplasm
Activators (+): ATF4:CEBPB,CEBPG,DDIT3:TRIB3 gene
The TRIB3 (TRB3, NIPK) gene is transcribed to yield mRNA and the mRNA is translated to yield TRIB3 protein (Ohoka et al. 2005, Ord and Ord 2005, Lee et al. 2008, Sikalidis et al. 2011, Ord et al. 2016, and inferred from the mouse homolog). Transcription of TRIB3 is enhanced in response to amino acid deficiency (Lee et al. 2008, Sikalidis et al. 2011, and inferred from mouse homologs), endoplasmic reticulum stress (Ohoka et al. 2005, Ord and Ord 2005), oxidative stress (Ord and Ord 2005, Ord et al. 2016) and heme deficiency (inferred from mouse homologs). ATF4 bound with a CEBP family protein to the promoter of TRIB3 (NIPK, TRB3) enhances transcription of TRIB3 (Ohoka et al. 2005, Ord and Ord 2005, Lee et al. 2008, Sikalidis et al. 2011, Ord et al. 2016, and inferred from mouse homologs).
PMID: 20361218, 15775988, 27526673, 15781252, 18285520

14. ATF4 and CEBPB,CEBPG bind the ASNS gene
Inputs: ASNS gene + ATF4 + CEBPB,CEBPG
Outputs: ATF4:CEBPB,CEBPG:ASNS gene
Compartment: nucleoplasm
ATF4 and CEBPB or CEBPG bind a CEBP-ATF regulatory element (CARE) in the promoter of the ASNS gene (Siu et al 2001, Chen et al. 2004, inferred from mouse homologs). ATF4 binds rapidly during the first 2 hours after amino acid deprivation (Chen et al. 2004). ATF3 and CEBPB accumulate on the ASNS promoter more slowly and appear to correlate with decreasing transcription of ASNS (Chen et al. 2004). EIF2AK1 acts via ATF4 to activate transcription of ASNS in response to heme deficiency (inferred from mouse homologs).
Where:
  CEBPB,CEBPG = any of CEBPB, CEBPG
  ATF4:CEBPB,CEBPG:ASNS gene = complex of ASNS gene, ATF4:CEBPB,CEBPG
  ATF4:CEBPB,CEBPG = complex of ATF4, CEBPB,CEBPG
PMID: 15385533, 11677247
Followed by: step 15

15. Expression of ASNS (Asparagine Synthetase)
Inputs: ASNS gene [nucleoplasm]
Outputs: ASNS [cytosol]
Activators (+): ATF4:CEBPB,CEBPG:ASNS gene [nucleoplasm]
The Asparagine Synthetase (ASNS) gene is transcribed to yield mRNA and the mRNA is translated to yield protein (Chen et al. 2004, Lee et al. 2008, Gjymishka et al. 2009, Sikalidis et al. 2011, Balasubramanian et al. 2013, inferred from the mouse homolog). Transcription of ASNS is activated by the unfolded protein response (Gjymishka et al. 2009), amino acid deficiency (Chen et al. 2004, Lee et al. 2008, Sikalidis et al. 2011, Balasubramanian et al. 2013, inferred from the mouse homolog), and heme deficiency (inferred from the mouse homolog).
PMID: 20361218, 22978410, 15385533, 18285520, 18840095

16. IMPACT binds GCN1
Inputs: IMPACT + GCN1:80S ribosome:mRNA
Outputs: IMPACT:GCN1:80S ribosome:mRNA
Compartment: cytosol
IMPACT, a mammalian homolog of yeast YIH1, competes with EIF2AK4 (GCN2) for binding to GCN1, which is required for activation of EIF2AK4 and may act by transferring unacylated tRNAs from the ribosome to EIF2AK4 (inferred from mouse homologs). IMPACT thereby inhibits phosphorylation of EIF2A by EIF2AK4 in response to amino acid deficiency (inferred from mouse homologs). IMPACT is preferentially expressed in neurons, associates with translating ribosomes, enhances translation initiation, and promotes neuritogenesis (inferred from mouse homologs).
Where:
  GCN1:80S ribosome:mRNA = complex of GCN1, 80S Ribosome:mRNA Complex
  IMPACT:GCN1:80S ribosome:mRNA = complex of GCN1, IMPACT, 80S Ribosome:mRNA Complex

Genes (106): ASNS, ATF2, ATF3, ATF4, CEBPB, CEBPG, DDIT3, EIF2AK4, EIF2S1, EIF2S2, EIF2S3, FAU, GCN1, IMPACT, J01866, M11167, RPL10, RPL10A, RPL10L, RPL11, RPL12, RPL13, RPL13A, RPL14, RPL15, RPL17, RPL18, RPL18A, RPL19, RPL21, RPL22, RPL22L1, RPL23, RPL23A, RPL24, RPL26, RPL26L1, RPL27, RPL27A, RPL28, RPL29, RPL3, RPL30, RPL31, RPL32, RPL34, RPL35, RPL35A, RPL36, RPL36A, RPL36AL, RPL37, RPL37A, RPL38, RPL39, RPL39L, RPL3L, RPL4, RPL41, RPL5, RPL6, RPL7, RPL7A, RPL8, RPL9, RPLP0, RPLP1, RPLP2, RPS10, RPS11, RPS12, RPS13, RPS14, RPS15, RPS15A, RPS16, RPS17, RPS18, RPS19, RPS2, RPS20, RPS21, RPS23, RPS24, RPS25, RPS26, RPS27, RPS27A, RPS27L, RPS28, RPS29, RPS3, RPS3A, RPS4X, RPS4Y1, RPS4Y2, RPS5, RPS6, RPS7, RPS8, RPS9, RPSA, TRIB3, UBA52, V00589, X03205